1-methyladenine (Homo sapiens): relations recorded in HumanCyc
Pathway Commons derived these pairs by rule from the database's reactions. Any PMIDs belong to those reactions, and may not test the pair.

1-methyladenine is used to produce adenine; formaldehyde; succinate(2-).
1-methyladenine reacts with 2-oxoglutarate(2-).